Source: MetaCyc pathway diagram

Processes:
1. all-trans-hexaprenyl diphosphate + 2-carboxy-1,4-naphthoquinol + H+ => diphosphate + CO2 + demethylmenaquinol-6

The pathway described above is: demethylmenaquinol-6 biosynthesis I

Identifier: PWY-5853
